Caption: Diagrammatic representation of the main intracellular signaling pathways of NHE1 regulating cardiac hypertrophy. The activation of NHE1 by Gq protein-dependent phospholipase C (PLC) and subsequent Na+ overload is likely to be a crucial promotor of cardiac hypertrophy induced by various stimuli such as endothelin 1 (ET-1), norepinephrine (NE), and angiotensin II (Ang II) acting on their respective receptors. Increases in reactive oxygen species (ROS) production caused by cardiac ischemia may be involved in the activation of the ERK1/2-p90RSK pathway and therefore interact with the phosphorylation of serine 703. Ca2+/CaM activates NHE1 through direct interaction. NHE1 activation contributes to the increases of pHi and [Na+]i. Increased [Na+]i leads to sustained [Ca2+]i elevation by acceleration of Ca2+ influx through the Na+/Ca2+ exchanger (NCX). Increased [Ca2+]i activates two Ca2+-dependent hypertrophic signaling molecules, Ca2+/CaM-dependent kinase II (CaMKII) and calcineurin (CaN). Activated CaMKII mediates the phosphorylation of histone deacetylase (HDAC), relieving or derepressing myocyte enhancer factor 2 (MEF2), whereas CaN dephosphorylates the nuclear factor of activated T cells (NFAT) and interacts with the transcription factor GATA, promoting transcription of hypertrophic genes. On the other hand, activated CaMKII phosphorylates the phospholamban (PLB) to accelerate cytosolic Ca2+ uptake via the sarcoplasmic reticulum (SR) calcium transport ATPase (SERCA), and the ryanodine receptor (RyR) to increase SR Ca2+ release, thus augmenting the Ca2+ handling process. The increased SR Ca2+ leak could lead to mitochondrial Ca2+, which opens permeability transition pore (PTP) and ultimately results in cardiomyocyte apoptosis.
Paper: Na+/H+ Exchanger 1, a Potential Therapeutic Drug Target for Cardiac Hypertrophy and Heart Failure. Huiting Xia, et al. Pharmaceuticals (Basel). 2022 Jul;15(7):875. PMC9318128, F2
Pathway figure: Na+/H+ Exchanger 1, a Potential Therapeutic Drug Target for Cardiac Hypertrophy and Heart Failure
